RHEA:39671: (9Z)-hexadecenoyl-CoA + AH2 + O2 = (9Z,12Z)-hexadecadienoyl-CoA + A + 2 H2O

Left side:
- (9Z)-hexadecenoyl-CoA [palmitoleoyl-CoA(4−)]: CHEBI:61540; formula C37H60N7O17P3S, charge -4; SMILES CCCCCC/C=C\CCCCCCCC(=O)SCCNC(=O)CCNC(=O)[C@H](O)C(C)(C)COP(=O)([O-])OP(=O)([O-])OC[C@H]1O[C@@H](n2cnc3c(N)ncnc32)[C@H](O)[C@@H]1OP(=O)([O-])[O-]
- AH2 [hydrogen donor]: CHEBI:17499; formula H2R, charge 0; SMILES [H]*[H]
- O2 [dioxygen]: CHEBI:15379; formula O2, charge 0; SMILES O=O
Right side:
- (9Z,12Z)-hexadecadienoyl-CoA [(9Z,12Z)-hexadecadienoyl-CoA(4−)]: CHEBI:76552; formula C37H58N7O17P3S, charge -4; SMILES CCC/C=C\C/C=C\CCCCCCCC(=O)SCCNC(=O)CCNC(=O)[C@H](O)C(C)(C)COP(=O)([O-])OP(=O)([O-])OC[C@H]1O[C@@H](n2cnc3c(N)ncnc32)[C@H](O)[C@@H]1OP(=O)([O-])[O-]
- A [hydrogen acceptor]: CHEBI:13193; formula R, charge 0; SMILES *
- 2 x H2O [water]: CHEBI:15377; formula H2O, charge 0; SMILES O
Reaction SMILES (left to right): CCCCCC/C=C\CCCCCCCC(=O)SCCNC(=O)CCNC(=O)[C@H](O)C(C)(C)COP(=O)([O-])OP(=O)([O-])OC[C@H]1O[C@@H](N2C=NC3=C2N=CN=C3N)[C@H](O)[C@@H]1OP(=O)([O-])[O-].[H]*[H].O=O>>CCC/C=C\C/C=C\CCCCCCCC(=O)SCCNC(=O)CCNC(=O)[C@H](O)C(C)(C)COP(=O)([O-])OP(=O)([O-])OC[C@H]1O[C@@H](N2C=NC3=C2N=CN=C3N)[C@H](O)[C@@H]1OP(=O)([O-])[O-].*.[H]O[H].[H]O[H]
Status: approved, chemically balanced.
General form of 1 reaction(s):
- (9Z)-hexadecenoyl-CoA + 2 Fe(II)-[cytochrome b5] + O2 + 2 H(+) = (9Z,12Z)-hexadecadienoyl-CoA + 2 Fe(III)-[cytochrome b5] + 2 H2O (RHEA:45096)

Enzymes curated in Swiss-Prot (1 proteins, 1 organisms):
- Arabidopsis thaliana (Mouse-ear cress): FAD2, Delta(12)-fatty-acid desaturase (P46313; physiological direction left-to-right; experimental; PMID:22041902)

Literature: PMID:22041902, PMID:10775428
